gamma-L-glutamyl-(S)-2-carboxypropyl-L-cysteine (cpd34215) in ModelSEED biochemistry

formula C12H18N2O7S, charge -2, mass 334.343; SMILES CC(CSC[C@H](NC(=O)CC[C@H]([NH3+])C(=O)[O-])C(=O)[O-])C(=O)[O-]; InChIKey USEJNLPKVXGAOO-ALKRTJFJSA-L

MetaCyc CPD-17438

Formed in:
- Formate + gamma-glutamyl cysteine peptide => gamma-L-glutamyl-(S)-2-carboxypropyl-L-cysteine (rxn46117)
- H2O + 2-(glutathion-S-yl)-2-carboxypropane <=> Glycine + gamma-L-glutamyl-(S)-2-carboxypropyl-L-cysteine (rxn47756)